Ligand: IL34
Organism: Homo sapiens
Protein name: Interleukin-34

Receptors in cell-cell communication lists:
1. CSF1R (Macrophage colony-stimulating factor 1 receptor): listed by Baccin 2019 (via LIANA), CellChatDB (via LIANA), CellChatDB v2, CellPhoneDB (via LIANA), CellPhoneDB v5, CellTalkDB, Cellinker (via LIANA), ConnectomeDB2025, EMBRACE (via LIANA), ICELLNET (via LIANA), ICELLNET v2, LRdb, NicheNet v1, NicheNet v2, OmniPath ligrecextra, Ramilowski 2015, connectomeDB2020, iTALK; CSF signalling; secreted signaling; KEGG: hsa04060; Signaling by Interleukin; ligand-receptor; Cytokine: RTK; secreted ligand; literature supported; predicted; stimulation; cytokine; PMID 26095744, 22729249, 18467591, 23478061, 29796177, 22483114, 30205037, 39416792, 24890514, 31616414
2. PTPRZ1 (Receptor-type tyrosine-protein phosphatase zeta): listed by ConnectomeDB2025, ICELLNET v2, LIANA consensus, NicheNet v2, connectomeDB2020; secreted ligand; PMID 23744080